microRNA: hsa-miR-744-3p
Species: Homo sapiens
Database: miRTarBase
Content: experimentally tested microRNA to target interactions; genes are those of the organism named

Repressed targets with strong evidence (4):
- HLA-G (major histocompatibility complex, class I, G): Luciferase reporter assay, Western blotting, RNA-seq, qRT-PCR, Flow cytometry; PMID 32571994
- PTEN (phosphatase and tensin homolog): Luciferase reporter assay, Ago2-IP/IgG-IP, , Western blot; PMID 27533461
- PDCD4 (programmed cell death 4): Luciferase reporter assay, Ago2-IP/IgG-IP, , Western blot; PMID 27533461
- TGFB1 (transforming growth factor beta 1): Luciferase reporter assay, Immunofluorescence, qRT-PCR, In situ hybridization, Flow cytometry; PMID 31643031

Weak evidence from CLASH, PMID 23622248 (5):
BUB3, CCR2, CELSR2, PLCG1, RAB11FIP1

Weak evidence from HITS-CLIP, PMID 19536157 (4):
- DLC1 (DLC1 Rho GTPase activating protein)
- GLUL (glutamate-ammonia ligase)
- NR2F6 (nuclear receptor subfamily 2 group F member 6)
- ZFP30 (ZFP30 zinc finger protein)

Weak evidence from HITS-CLIP, PMID 21572407 (13):
ACTR5 COL13A1 CYB5B FANCC MAFF MED29 NCBP2 PNPT1 RFK RNF216 RRP36 ST3GAL1 XPO5

Weak evidence from HITS-CLIP, PMID 23313552 (8):
RUNDC1, C3orf62, C5orf15, KCNA7, VMA12, TRPM7, ORMDL2, KIAA1143

Weak evidence from HITS-CLIP, PMID 23824327 (99):
DFFA, PDP2, ACP6, ATP6AP1L, GPR45, PLEKHS1, FAM217B, TMEM132B, GK5, RBM23, PSMD1, OLA1, UBE2V2, PEX26, SNAP29, UBE2G2, TASL, GSR, MKLN1, XIAP, IYD, IL2RA, GP2, MRI1, PLXDC2,
METTL27, CD226, CDK4, GMEB1, MT1A, SLC16A1, RBBP4, ARHGEF5, LRCH3, PTCD3, CNKSR3, RNF170, CCS, TCEANC2, UNC13A, ESYT2, MYH11, LRAT, DPY19L4, FIG4, PLAAT3, TIPRL, TMCO1, CREG2, SLC35E2B,
SF3A1, F2RL1, NIFK, SLC35E3, DGKE, KLHL5, IBA57, TSHZ2, LRRC2, ESF1, LILRA2, HS3ST1, DCTN6, CENPM, TRUB2, TEP1, KDELR1, TNRC6B, SBNO1, MTAP, MCM8, NFX1, PIWIL1, CYB5D1, MTO1,
NAA50, TAS2R5, POLR2D, DUSP18, C1orf50, ZNF829, SMTNL2, PRR23A, WDR17, RGS9BP, BAMBI, COX19, ERVMER34-1, HYCC2, ELP2, RPS6KA5, MRNIP, GBP6, HSD17B12, MAPK14, SLC1A5, YIPF4, CD300E, GATAD1

Weak evidence from HITS-CLIP, PMID 24906430 (2):
PSMD11, SNX22

Weak evidence from HITS-CLIP, PMID 27418678 (26):
AKAP5, ATP5PB, BTBD19, C2orf15, CERS4, CRPPA, EXOC3-AS1, LSM10, MAGT1, METTL2B, NFKBIB, NUP62, NXPE3, PRKAR2A, PTPN2, SCIN, SLC38A7, SMAGP, SNX2, TKFC, WDR82, WEE1, ZBTB37, ZNF446, ZNF554,
ZNF708

Weak evidence from PAR-CLIP, HITS-CLIP, PMID 21572407 (1):
- QNG1 (Q-nucleotide N-glycosylase 1)

Weak evidence from PAR-CLIP, PMID 21572407 (12):
- KIAA1549 (KIAA1549)
- AP1S1 (adaptor related protein complex 1 subunit sigma 1)
- PPIC (peptidylprolyl isomerase C)
- TRAF1 (TNF receptor associated factor 1)
- ARGLU1 (arginine and glutamate rich 1)
- PLS1 (plastin 1)
- ANKS1A (ankyrin repeat and sterile alpha motif domain containing 1A)
- KIAA0408 (KIAA0408)
- ZNF84 (zinc finger protein 84)
- CSNK1G3 (casein kinase 1 gamma 3)
- RNF20 (ring finger protein 20)
- ZNF71 (zinc finger protein 71)

Weak evidence from PAR-CLIP, PMID 22012620 (18):
ADCY7 CCND2 CD1D CHRNB1 COMMD6 DYRK2 HSPA4L PRKD2 PRORP PSD3 RRAGD SEC14L5 SLC25A16 SLC4A1 TIMM29 TP53INP1 YWHAB ZNF546

Weak evidence from PAR-CLIP, PMID 22100165 (2):
- UFL1 (UFM1 specific ligase 1)
- AZIN1 (antizyme inhibitor 1)

Weak evidence from PAR-CLIP, PMID 23446348 (7):
- MCAM (melanoma cell adhesion molecule)
- RAB3B (RAB3B, member RAS oncogene family)
- LAYN (layilin)
- FBXO27 (F-box protein 27)
- H1-0 (H1.0 linker histone)
- MAVS (mitochondrial antiviral signaling protein)
- SLC7A14 (solute carrier family 7 member 14)

Weak evidence from PAR-CLIP, PMID 23592263 (5):
- NUCB1 (nucleobindin 1)
- IFRD1 (interferon related developmental regulator 1)
- OSBPL10 (oxysterol binding protein like 10)
- PIGO (phosphatidylinositol glycan anchor biosynthesis class O)
- VMP1 (vacuole membrane protein 1)

Weak evidence from PAR-CLIP, PMID 24398324 (8):
- AP3B2 (adaptor related protein complex 3 subunit beta 2)
- GATA6 (GATA binding protein 6)
- NFATC2IP (nuclear factor of activated T cells 2 interacting protein)
- PCSK9 (proprotein convertase subtilisin/kexin type 9)
- PGAM5 (PGAM family member 5, mitochondrial serine/threonine protein phosphatase)
- UTP4 (UTP4 small subunit processome component)
- ZDHHC21 (zDHHC palmitoyltransferase 21)
- ZNF485 (zinc finger protein 485)

Weak evidence from PAR-CLIP, PMID 26701625 (1):
- UGCG (UDP-glucose ceramide glucosyltransferase)

Weak evidence from PAR-CLIP, PMID 27292025 (23):
SACK1F, MOGAT3, ALOX5AP, ORAI2, ZNF154, CCDC170, GPR161, PUS10, SEC14L4, GALNT6, DNAJB4, COQ7, ZNF713, PRPF38A, UROS, AS3MT, RPL10A, NUDT3, CISD2, GRSF1, EMC3, CASP8, SIGLEC6
